XMP biosynthesis via salvage pathway in Streptococcus pneumoniae (strain CGSP14)

Class: Purine metabolism

Sub-pathway: XMP from xanthine
Step 1 of 1: Xanthine phosphoribosyltransferase, gene xpt (SPCG_1821), UniProt B2ISU6, EC 2.4.2.22
  XMP + diphosphate = xanthine + 5-phospho-alpha-D-ribose 1-diphosphate [RHEA:10800]
  Location: Cytoplasm
  Function: Converts the preformed base xanthine, a product of nucleic acid breakdown, to xanthosine 5'-monophosphate (XMP), so it can be reused for RNA or DNA synthesis.
  Evidence for the pathway: by sequence model
